# potassium channel subfamily K member 10
KEGG ortholog K04920
Symbol: KCNK10, K2P10.1

## Pathways
Gastric acid secretion (map04971)

## Functional classification
KEGG Orthology (KO) > Brite Hierarchies > Protein families: metabolism > Protein phosphatases and associated proteins
KEGG Orthology (KO) > Brite Hierarchies > Protein families: signaling and cellular processes > Ion channels
Protein phosphatases and associated proteins > Protein serine/threonine phosphatases > Phosphoprotein phosphatases (PPPs) > Protein phosphatase-1 > PP1-interacting proteins (PIPs)
Ion channels > Voltage-gated cation channels > Potassium channel, two-pore domain (K2P)

## Genes in model organisms
Homo sapiens (human): KCNK10
Mus musculus (house mouse): Kcnk10
Rattus norvegicus (rat): Kcnk10
Danio rerio (zebrafish): kcnk10a, kcnk10b

## Cross-references
GO: 0022841
TC: 1.A.1.9.4

## References
Huang D and Yu B. Recent advance and possible future in TREK-2: a two-pore potassium channel may involved in the process of NPP, brain ischemia and memory impairment. Med Hypotheses 70:618-24 (2008) doi:10.1016/j.mehy.2007.06.016
